RHEA:15761: homoserine dehydrogenase

Enzyme classification: EC 1.1.1.3, homoserine dehydrogenase
Equation: L-homoserine + NADP(+) = L-aspartate 4-semialdehyde + NADPH + H(+)
Left side:
- L-homoserine [L-homoserine zwitterion]: CHEBI:57476; formula C4H9NO3, charge 0; SMILES [NH3+][C@@H](CCO)C(=O)[O-]
- NADP(+) [NADP(3−)]: CHEBI:58349; formula C21H25N7O17P3, charge -3; SMILES NC(=O)c1ccc[n+]([C@@H]2O[C@H](COP(=O)([O-])OP(=O)([O-])OC[C@H]3O[C@@H](n4cnc5c(N)ncnc54)[C@H](OP(=O)([O-])[O-])[C@@H]3O)[C@@H](O)[C@H]2O)c1
Right side:
- L-aspartate 4-semialdehyde [L-aspartic acid 4-semialdehyde zwitterion]: CHEBI:537519; formula C4H7NO3, charge 0; SMILES [NH3+][C@@H](CC=O)C(=O)[O-]
- NADPH [NADPH(4−)]: CHEBI:57783; formula C21H26N7O17P3, charge -4; SMILES NC(=O)C1=CN([C@@H]2O[C@H](COP(=O)([O-])OP(=O)([O-])OC[C@H]3O[C@@H](n4cnc5c(N)ncnc54)[C@H](OP(=O)([O-])[O-])[C@@H]3O)[C@@H](O)[C@H]2O)C=CC1
- H(+) [hydron]: CHEBI:15378; formula H, charge 1; SMILES [H+]
Reaction SMILES (left to right): [NH3+][C@@H](CCO)C(=O)[O-].NC(=O)C1=CC=C[N+]([C@@H]2O[C@H](COP(=O)([O-])OP(=O)([O-])OC[C@H]3O[C@@H](N4C=NC5=C4N=CN=C5N)[C@H](OP(=O)([O-])[O-])[C@@H]3O)[C@@H](O)[C@H]2O)=C1>>[H]C(=O)C[C@H]([NH3+])C(=O)[O-].NC(=O)C1=CN([C@@H]2O[C@H](COP(=O)([O-])OP(=O)([O-])OC[C@H]3O[C@@H](N4C=NC5=C4N=CN=C5N)[C@H](OP(=O)([O-])[O-])[C@@H]3O)[C@@H](O)[C@H]2O)C=CC1.[H+]
Status: approved, chemically balanced.
Gene Ontology function: GO:0004412 homoserine dehydrogenase activity
Cross-references: EcoCyc HOMOSERDEHYDROG-RXN; MetaCyc HOMOSERDEHYDROG-RXN; KEGG R01775
Specific form of: a primary alcohol + NADP(+) = an aldehyde + NADPH + H(+) (RHEA:15937)

Enzymes curated in Swiss-Prot (32 proteins, 28 organisms):
- Arabidopsis thaliana (Mouse-ear cress): AKHSDH2, Bifunctional aspartokinase/homoserine dehydrogenase 2, chloroplastic (O81852; physiological direction right-to-left; experimental; PMID:11812230, PMID:12435751, PMID:16216875); AKHSDH1, Bifunctional aspartokinase/homoserine dehydrogenase 1, chloroplastic (Q9SA18; physiological direction right-to-left; experimental; PMID:16216875)
- Bacillus subtilis (strain 168): hom, Homoserine dehydrogenase (P19582; physiological direction right-to-left; experimental; PMID:33046675)
- Corynebacterium glutamicum (strain ATCC 13032 / DSM 20300 / JCM 1318 / BCRC 11384 / CCUG 27702 / LMG 3730 / NBRC 12168 / NCIMB 10025 / NRRL B-2784 / 534): hom, Homoserine dehydrogenase (P08499; physiological direction right-to-left; experimental; PMID:1743520, PMID:4394351)
- Paracoccidioides brasiliensis (strain Pb18): PADG_00663, Homoserine dehydrogenase (C1G1C3; physiological direction right-to-left; experimental; PMID:36934778)
- Saccharomyces cerevisiae (strain ATCC 204508 / S288c) (Baker's yeast): HOM6, Homoserine dehydrogenase (P31116; physiological direction right-to-left; experimental; PMID:11341914)
- Sulfurisphaera tokodaii (strain DSM 16993 / JCM 10545 / NBRC 100140 / 7) (Sulfolobus tokodaii): hom, Homoserine dehydrogenase (F9VNG5; physiological direction right-to-left; experimental; PMID:29636528)
- Aspergillus nidulans (strain FGSC A4 / ATCC 38163 / CBS 112.46 / NRRL 194 / M139) (Emericella nidulans): AN2882, Homoserine dehydrogenase (Q5B998; physiological direction right-to-left; by similarity)
- Buchnera aphidicola subsp. Acyrthosiphon pisum (strain APS) (Acyrthosiphon pisum symbiotic bacterium): thrA, Bifunctional aspartokinase/homoserine dehydrogenase (P57290; physiological direction right-to-left; by similarity)
- Buchnera aphidicola subsp. Baizongia pistaciae (strain Bp): thrA, Bifunctional aspartokinase/homoserine dehydrogenase (Q89AR4; physiological direction right-to-left; by similarity)
- Buchnera aphidicola subsp. Schizaphis graminum (strain Sg): thrA, Bifunctional aspartokinase/homoserine dehydrogenase (Q8K9U9; physiological direction right-to-left; by similarity)
- Daucus carota (Wild carrot): Bifunctional aspartokinase/homoserine dehydrogenase, chloroplastic (P37142; physiological direction right-to-left; by similarity)
- Escherichia coli (strain K12): thrA, Bifunctional aspartokinase/homoserine dehydrogenase 1 (P00561; physiological direction right-to-left; by similarity); metL, Bifunctional aspartokinase/homoserine dehydrogenase 2 (P00562; physiological direction right-to-left; by similarity)
- Haemophilus influenzae (strain ATCC 51907 / DSM 11121 / KW20 / Rd): thrA, Bifunctional aspartokinase/homoserine dehydrogenase (P44505; physiological direction right-to-left; by similarity)
- Helicobacter pylori (strain ATCC 700392 / 26695) (Campylobacter pylori): hom, Homoserine dehydrogenase (P56429; physiological direction right-to-left; by similarity)
- Helicobacter pylori (strain J99 / ATCC 700824) (Campylobacter pylori J99): hom, Homoserine dehydrogenase (Q9ZL20; physiological direction right-to-left; by similarity)
- Lactococcus lactis subsp. cremoris (Streptococcus cremoris): hom, Homoserine dehydrogenase (P52985; physiological direction right-to-left; by similarity)
- Lactococcus lactis subsp. lactis (strain IL1403) (Streptococcus lactis): hom, Homoserine dehydrogenase (Q9CGD8; physiological direction right-to-left; by similarity)
- Methanocaldococcus jannaschii (strain ATCC 43067 / DSM 2661 / JAL-1 / JCM 10045 / NBRC 100440) (Methanococcus jannaschii): hom, Homoserine dehydrogenase (Q58997; physiological direction right-to-left; by similarity)
- Methylobacillus glycogenes: hom, Homoserine dehydrogenase (P37143; physiological direction right-to-left; by similarity); hom, Homoserine dehydrogenase (P37144)
- Mycobacterium bovis (strain ATCC BAA-935 / AF2122/97): hom, Homoserine dehydrogenase (P63630; physiological direction right-to-left; by similarity)
- Mycobacterium leprae (strain TN): hom, Homoserine dehydrogenase (P46806; physiological direction right-to-left; by similarity)
- Mycobacterium tuberculosis (strain ATCC 25618 / H37Rv): hom, Homoserine dehydrogenase (P9WPX1; physiological direction right-to-left; by similarity)
- Mycobacterium tuberculosis (strain CDC 1551 / Oshkosh): hom, Homoserine dehydrogenase (P9WPX0; physiological direction right-to-left; by similarity)
- Pseudomonas aeruginosa (strain ATCC 15692 / DSM 22644 / CIP 104116 / JCM 14847 / LMG 12228 / 1C / PRS 101 / PAO1): hom, Homoserine dehydrogenase (P29365; physiological direction right-to-left; by similarity)
- Schizosaccharomyces pombe (strain 972 / ATCC 24843) (Fission yeast): hom6, Homoserine dehydrogenase (O94671; physiological direction right-to-left; by similarity)
- Serratia marcescens: thrA, Bifunctional aspartokinase/homoserine dehydrogenase 1 (P27725; physiological direction right-to-left; by similarity)
- Synechocystis sp. (strain ATCC 27184 / PCC 6803 / Kazusa): hom, Homoserine dehydrogenase (P52986; physiological direction right-to-left; by similarity)
- Zea mays (Maize): AKHSDH1, Bifunctional aspartokinase/homoserine dehydrogenase 1, chloroplastic (P49079; physiological direction right-to-left; by similarity); AKHSDH2, Bifunctional aspartokinase/homoserine dehydrogenase 2, chloroplastic (P49080; physiological direction right-to-left; by similarity)

Literature: PMID:11812230, PMID:4394351, PMID:4562990, PMID:3139660, PMID:16216875, PMID:1743520
